Ortholog: o-aminophenol oxidase
KEGG ortholog K20219
Symbol: phsA
EC: 1.10.3.4

[Reactions catalysed]
* 4 2-Aminophenol + 3 Oxygen <=> 2 2-Aminophenoxazin-3-one + 6 H2O (R00074)

[Pathways]
* Tryptophan metabolism (map00380)
* Metabolic pathways (map01100)

[Functional classification]
* Enzymes > 1. Oxidoreductases > 1.10  Acting on diphenols and related substances as donors > 1.10.3  With oxygen as acceptor > 1.10.3.4  o-aminophenol oxidase

[Cross-references]
* COG: COG2132
* GO: 0050149

[References]
* Le Roes-Hill M et al. Phenoxazinone synthase: what's in a name? Trends Biotechnol 27:248-58 (2009) PMID:19268377
